MNXR203913: reaction in the MetaNetX namespace

Reaction: 2-Hydroxycarbamazepine [side 1] = 2-Hydroxycarbamazepine [side 2]
Mass and charge balanced. Transport between compartments.

The same reaction in each source database:
- VMH 2OH_CBZte: 2-Hydroxycarbamazepine [cytosol] => 2-Hydroxycarbamazepine [extracellular]
- VMH 2OH_CBZtepp: 2-Hydroxycarbamazepine [cytosol] => 2-Hydroxycarbamazepine [periplasm]
- VMH 2OH_CBZtex: 2-Hydroxycarbamazepine [extracellular] => 2-Hydroxycarbamazepine [periplasm]
